cyclohexyl methylphosphonofluoridate
Chlorocebus aethiops, Comparative Toxicogenomics Database, MeSH C053914

Cyclohexyl methylphosphonofluoridate results in decreased activity of protein:
- ACHE (PMID 18555982)

Interactions in context:
- asoxime chloride inhibits the reaction [cyclohexyl methylphosphonofluoridate results in decreased activity of ACHE protein] (PMID 18555982)
- HLo 7 inhibits the reaction [cyclohexyl methylphosphonofluoridate results in decreased activity of ACHE protein] (PMID 18555982)
- N,N'-monomethylenebis(pyridiniumaldoxime) inhibits the reaction [cyclohexyl methylphosphonofluoridate results in decreased activity of ACHE protein] (PMID 18555982)
- Pralidoxime Compounds inhibits the reaction [cyclohexyl methylphosphonofluoridate results in decreased activity of ACHE protein] (PMID 18555982)
